Class: enzyme

Members:
1. TNNI3 interacting kinase: TNNI3K (TNNI3 interacting kinase)

Target family: HH498 subfamily